A compound

Properties:
- Formula: C4H9O6PS
- Exact mass: 215.9857
- Mol weight: 216.15

Reactions:
- this compound + H2O <=> S-Methyl-1-thio-D-glycerate + Orthophosphate (R04317, EC 3.1.3.14)

Name of this compound: S-Methyl-3-phospho-1-thio-D-glycerate
KEGG compound C04399

Cross-references:
- PubChem: 7038
- ChEBI: 15880
- NIKKAJI: J2.750.490F
